Organism: Homo sapiens

Receptors in cell-cell communication lists:
- GRM1 (Metabotropic glutamate receptor 1): listed by NicheNet v1; predicted
- SEC63 (Translocation protein SEC63 homolog): listed by NicheNet v1; predicted

Ligand: NENF
Protein name: Neudesin